validoxylamine A 7'-phosphate (cpd36018) in ModelSEED biochemistry

formula C14H25NO11P, charge -1, mass 414.325; SMILES O=P([O-])([O-])OC[C@H]1C[C@H]([NH2+][C@H]2C=C(CO)[C@@H](O)[C@H](O)[C@H]2O)[C@H](O)[C@@H](O)[C@@H]1O; InChIKey ZKSTYMJGEHZSFH-MBABXGOBSA-M

Synonyms: [(1R,2R,3S,4S,5S)-2,3,4-trihydroxy-5-{[(1S,4R,5S,6S)-4,5,6-trihydroxy-3-(hydroxymethyl)cyclohex-2-en-1-yl]azaniumyl}cyclohexyl]methyl phosphate

MetaCyc CPD-18789; ChEBI 111504

Formed in:
- validamine 7-phosphate + GDP-valienol <=> GDP + H+ + validoxylamine A 7'-phosphate (rxn46543, EC 2.5.1.135)
Consumed in:
- H2O + validoxylamine A 7'-phosphate <=> Phosphate + H+ + validoxylamine A (rxn44350, EC 3.1.3.101)